Aldosterone
Mus musculus, Comparative Toxicogenomics Database, MeSH D000450

Aldosterone results in decreased expression of protein:
- Nr3c2, Sgk1 (PMID 22798426)

Aldosterone affects the localization of protein:
- Nr3c2 (PMID 22798426)

Aldosterone results in increased phosphorylation of protein:
- Nr3c2 (PMID 22798426)

Interactions in context:
- AGT protein affects the reaction [SLC9A3 gene mutant form results in increased abundance of Aldosterone] (PMID 26564064)
- AGT protein modified form results in increased abundance of Aldosterone (PMID 25617244)
- AGT protein results in increased abundance of Aldosterone (PMID 26564064)
- AGT protein results in increased secretion of Aldosterone (PMID 20175999)
- CYP11B2 protein affects the chemical synthesis of Aldosterone (PMID 15731365)
- Aldosterone inhibits the reaction [NEDD4L gene mutant form results in decreased cleavage of SCNN1A protein] (PMID 23348737)
- Aldosterone inhibits the reaction [TSG101 protein binds to NR3C2 protein] (PMID 22798426)
- FR 180204 inhibits the reaction [Aldosterone results in increased phosphorylation of NR3C2 protein] (PMID 22798426)
- PPARG protein affects the abundance of Aldosterone (PMID 16007095)
- TSG101 mutant form inhibits the reaction [Aldosterone results in decreased expression of SGK1 protein] (PMID 22798426)
- SLC9A3 gene mutant form results in increased abundance of Aldosterone (PMID 26564064)

Effects on cell and tissue processes:
- [PRKAR1A gene mutant form results in increased activation of protein kinase A activity] which results in increased secretion of Aldosterone, in Plasma (PMID 29367455)
